OR10A6 (olfactory receptor, family 10, subfamily A, member 6)
Signalling relations curated in SPIKE. Organism: Homo sapiens.

Member of: Olfactory receptors-F10 (family)